Automatic matches of the figure's words to Homo sapiens gene names (unchecked): AIM2, CIITA, MTOR, HLA-DRA, NDUFA13

Caption: Mechanisms of AIM2 regulation in CRC, HCC, and RCC in inflammasome-independent manner. In CRC, AIM2 demonstrates the ability to modulate tumor stem cell activity through the regulation of CIITA expression, resulting in the induction of HLA-DRA/HLA-DRB and suppression of the Wnt signaling pathway. Additionally, AIM2 exerts an inhibitory effect on CRC cell viability by targeting the PI3K/AKT pathway, leading to cell cycle arrest at the G1 and G2/M phases and a decrease in the S phase population, ultimately promoting apoptosis. Furthermore, AIM2 exhibits a suppressive impact on CRC progression by inhibiting the AKT/mTOR and Glil pathways, consequently diminishing the proliferation and migration of CRC cells. In HCC, AIM2 facilitates cancer cell apoptosis through the suppression of the Notch signaling pathway, resulting in decreased cancer cell migration and invasion, ultimately impeding the progression of HCC. Moreover, AIM2 promotes the phosphorylation and proteasomal degradation of FOXO3a, thereby inhibiting ferroptosis and promoting the progression of RCC
Paper: The Role of AIM2 in Cancer Development: Inflammasomes and Beyond. Lina Sui, et al. J Cancer. 2025;16(1). PMC11660123, F2
Pathway figure: AIM2 regulation in CRC, HCC, and RCC in inflammasome-independent manner
